Thermodynamics of the reactions of leucyl aminopeptidase (EC 3.4.11.1), NIST TECRDB

L-tyrosylglycinamide(aq) + H2O(l) = L-tyrosine(aq) + glycinamide(aq)
  Rawitscher M.; Wadsv I.; Sturtevant J.M.; J. Am. Chem. Soc.; 83 3180 (1961). Method: calorimetry. Buffer: Tris (~ 0.04 mol dm-3) + HCl.
  - ΔH -5.4 kJ/mol, T 298.15 K, pH 8.0
  - ΔH -5.3 kJ/mol, T 298.15 K, pH 8.2
  - ΔH -5.5 kJ/mol, T 298.15 K, pH 8.6